Pathway figure: Comparative Molecular Mechanisms of Biosynthesis of Naringenin and Related Chalcones in Actinobacteria and Plants: Relevance for the Obtention of Potent Bioactive Metabolites
Paper: Comparative Molecular Mechanisms of Biosynthesis of Naringenin and Related Chalcones in Actinobacteria and Plants: Relevance for the Obtention of Potent Bioactive Metabolites. Juan F. Martín, et al. Antibiotics (Basel). 2022 Jan;11(1):82. PMC8773403, F4

Caption: Branched biosynthetic pathway for the formation of flaviolin (above) and HPQ melanin (below). The names of the starter units and the intermediates are indicated next to their chemical structure. The enzymes involved in the pathway in Streptomyces toxytricini (in red letters) or in Streptomyces coelicolor (in green letters) are shown. Note that RppB is proposed to be involved in more than one biosynthetic step.
